EC 4.2.1.147: 5,6,7,8-tetrahydromethanopterin hydro-lyase

Other names: formaldehyde-activating enzyme
Class: Lyases (EC 4.-.-.-) > Carbon-oxygen lyases (EC 4.2.-.-) > Hydro-lyases (EC 4.2.1.-)
Reaction catalysed:
- 5,6,7,8-tetrahydromethanopterin + formaldehyde = 5,10-methylenetetrahydromethanopterin + H2O
Rhea reactions: 5,6,7,8-tetrahydromethanopterin + formaldehyde = 5,10-methylenetetrahydromethanopterin + H2O (RHEA:24678)
Comments:
- Found in methylotrophic bacteria and methanogenic archaea.
Pathways recorded on its proteins:
- Carbohydrate biosynthesis; D-ribose 5-phosphate biosynthesis (14)
- One-carbon metabolism; formaldehyde degradation; formate from formaldehyde (H(4)MPT route) (1)

Swiss-Prot proteins (16 in 15 organisms):
- Archaeoglobus fulgidus (strain ATCC 49558 / DSM 4304 / JCM 9628 / NBRC 100126 / VC-16): fae-hps (O28964)
- Methanocaldococcus jannaschii (strain ATCC 43067 / DSM 2661 / JAL-1 / JCM 10045 / NBRC 100440) (Methanococcus jannaschii): fae-hps (Q58842)
- Methanocella arvoryzae (strain DSM 22066 / NBRC 105507 / MRE50): fae-hps (Q0W644)
- Methanococcoides burtonii (strain DSM 6242 / NBRC 107633 / OCM 468 / ACE-M): fae-hps (Q12UK3)
- Methanoculleus marisnigri (strain ATCC 35101 / DSM 1498 / JR1): fae-hps (A3CUG8)
- Methanoregula boonei (strain DSM 21154 / JCM 14090 / 6A8): fae-hps (A7I6C9)
- Methanosarcina acetivorans (strain ATCC 35395 / DSM 2834 / JCM 12185 / C2A): fae-hps (Q8THA9)
- Methanosarcina barkeri (strain Fusaro / DSM 804): faeB-hpsB (Q46DY5), faeA (Q46AU8)
- Methanosarcina mazei (strain ATCC BAA-159 / DSM 3647 / Goe1 / Go1 / JCM 11833 / OCM 88) (Methanosarcina frisia): fae-hps (Q8PXE1)
- Methanosphaera stadtmanae (strain ATCC 43021 / DSM 3091 / JCM 11832 / MCB-3): fae-hps (Q2NE86)
- Methanosphaerula palustris (strain ATCC BAA-1556 / DSM 19958 / E1-9c): fae-hps (B8GGX9)
- Methanospirillum hungatei JF-1 (strain ATCC 27890 / DSM 864 / NBRC 100397 / JF-1): fae-hps (Q2FQ74)
- Methanothermobacter thermautotrophicus (strain ATCC 29096 / DSM 1053 / JCM 10044 / NBRC 100330 / Delta H) (Methanobacterium thermoautotrophicum): fae-hps (O27518)
- Methanothrix thermoacetophila (strain DSM 6194 / JCM 14653 / NBRC 101360 / PT) (Methanosaeta thermophila): fae-hps (A0B7U9)
- Methylorubrum extorquens (strain ATCC 14718 / DSM 1338 / JCM 2805 / NCIMB 9133 / AM1) (Methylobacterium extorquens): fae (Q9FA38)
